EC 2.3.1.174, 3-oxoadipyl-CoA thiolase (SABIO-RK enzyme)
Other names: succinyl-CoA:acetyl-CoA C-succinyltransferase
Class: Transferases > Acyltransferases > Acyltransferases

Reactions measured:
- Acetyl-CoA + Succinyl-CoA <-> Coenzyme A + 3-Oxoadipyl-CoA